Candidate Homo sapiens genes, from OCR of the figure and alias matching: MCAT, AASDHPPT, FMN1

Caption: Proposed Pathway for FabX-dependent UFA formation in H. pylori.In H. pylori, UFA synthesis proceeds from a pathway branch at the decanoyl-ACP stage. FabX dehydrogenates decanoyl-ACP to trans-2-decenoyl-ACP plus FMNH2 and isomerizes the trans-2-decenoyl-ACP intermediate to cis-3-decenoyl-ACP. FabF is required for the elongation of cis-3-decenoyl-ACP to allow this intermediate entry into the fatty acid synthesis cycle to produce the long-chain UFAs of the phospholipids.
Paper: Unsaturated fatty acid synthesis in the gastric pathogen Helicobacter pylori proceeds via a backtracking mechanism. Hongkai Bi, et al. Cell Chem Biol. ;23(12):1480-1489. PMC5215899, Figure 6
Pathway figure: Proposed Pathway for FabX-dependent UFA formation in H
